MNXR191805: reaction in the MetaNetX namespace

Reaction: a polyisoprenyl-minor wall teichoic acid (B. subtilis 168) (MNXM164493) [side 1] = a polyisoprenyl-minor wall teichoic acid (B. subtilis 168) (MNXM164493) [side 2]
Mass and charge balanced. Transport between compartments.
Compounds:
- a polyisoprenyl-minor wall teichoic acid (B. subtilis 168) (MNXM164493; metacycM:CPD-19345), C102H167N4O48P5*, charge -5, SMILES [*]O[C@@H]1[C@@H](O)[C@H](O[C@H]2[C@@H](O)[C@@H](CO)O[C@@H](OP(=O)([O-])OC[C@H]3O[C@@H](O[C@H]4[C@@H](O)[C@@H](CO)O[C@@H](OP(=O)([O-])OC[C@@H](O)COP(=O)([O-])O[C@H]5[C@H](O)[C@H](NC(C)=O)[C@H](OC6[C@@H](CO)O[C@H](OP(=O)([O-])OP(=O)([O-])OC/C=C(/C)CC/C=C(/C)CC/C=C(/C)CC/C=C(/C)CC/C=C(/C)CC/C=C(/C)CC/C=C(/C)CC/C=C(/C)CC/C=C(\C)CC/C=C(\C)CCC=C(C)C)[C@H](NC(C)=O)[C@H]6O)O[C@@H]5CO)[C@@H]4NC(C)=O)[C@H](O)[C@@H](O)[C@@H]3O)[C@@H]2NC(C)=O)O[C@H](CO)[C@H]1O

The same reaction in each source database:
- ModelSEED rxn47441: CPD-19345 [inside] = CPD-19345 [outside]
